Automatic matches of the figure's words to Homo sapiens gene names (unchecked): PITX2, GSK3B, AXIN1, AXIN2, CTNNB1, KRT10

Caption: Illustration of the stochastic machine. This figure shows a possible configuration for the complex involving axin, β-catenin, GSC-3β, and CKI-α. Axin is shown with color variation to make its pathway easier to follow. Ordered RGS (for regulator of G protein signaling) and DIX (for DIshevelled and aXin) domains are located at the N and C termini of axin, respectively. The dashed line corresponds approximately to the location of the Gly295–Ala500 disordered segment (). Axin binds to CKI-α (at two separate sites), to GSK3β, and also to β-catenin. Because the β-catenin binding site of axin is located between the GSK3β and CKI-α interaction sites, and because the two binding sites with CKI-α may lead to the formation of a loop, β-catenin becomes close to both kinases. Hence, the formation of this β-catenin destruction complex pulls all the proteins together, and substantially raises their local concentrations. Because the phosphorylation sites are in a disordered region of β-catenin and because the various binding sites are all in a long disordered region in axin, random motions of these flexible regions can readily bring about the substrate-enzyme collisions needed for function. Reproduced with permission from Ref. . © 2013 John Wiley & Sons Inc.
Paper: Dancing Protein Clouds: The Strange Biology and Chaotic Physics of Intrinsically Disordered Proteins. Vladimir N. Uversky. J Biol Chem. 2016 Mar 25;291(13):6681-6688. PMC4807255, F4
Pathway figure: Illustration of the stochastic machine
